CBX4 promotes PRDM16 stability by preventing its ubiquitination and degradation (Human).
Organism: Homo sapiens
Type: Gene Ontology causal activity model

Activities in causal order:
1. SUMO ligase activity, enabled by CBX4 [GO_REF:0000024]
   input: PRDM16 [GO_REF:0000024]
   part of: negative regulation of proteasomal ubiquitin-dependent protein catabolic process (part of protein stabilization (part of positive regulation of brown fat cell differentiation)) [GO_REF:0000024]
   directly positively regulates (+) step 2 (PRDM16 transcription corepressor activity) [GO_REF:0000024]

2. transcription corepressor activity, enabled by PRDM16 [GO_REF:0000024]
   input: EHMT1 [GO_REF:0000024]
   occurs in: chromatin [GO_REF:0000024]
   part of: protein localization to chromatin (part of brown fat cell differentiation) [GO_REF:0000024]
   directly positively regulates (+) step 3 (EHMT1 histone H3K9 trimethyltransferase activity) [GO_REF:0000024]

3. histone H3K9 trimethyltransferase activity, enabled by EHMT1 [GO_REF:0000024]
   occurs in: chromatin [GO_REF:0000024]
   part of: brown fat cell differentiation [GO_REF:0000024]

Gene products: CBX4, EHMT1, PRDM16